MNXR106289: Mitochondrial Carrier (MC)

Reaction: PMF [side 1] + L-lysine [side 1] + L-citrulline [side 2] = PMF [side 2] + L-lysine [side 2] + L-citrulline [side 1]
Mass and charge balanced. Transport between compartments.
Compounds:
- PMF (MNXM01; mnx:PMF), H, charge 1, SMILES [H+]
- L-lysine (MNXM1364268; chebi:32551), C6H15N2O2, charge 1, SMILES [NH3+]CCCC[C@H]([NH3+])C(=O)[O-]
- L-citrulline (MNXM732471; chebi:57743), C6H13N3O3, charge 0, SMILES NC(=O)NCCC[C@H]([NH3+])C(=O)[O-]
EC numbers: 2.A.29.19.1

The same reaction in each source database:
- BiGG r2410 (Mitochondrial Carrier (MC)): L-Citrulline [cytosol] + H+ [mitochondrion] + L-Lysine [mitochondrion] = H+ [cytosol] + L-Lysine [cytosol] + L-Citrulline [mitochondrion]
